MNXR152984: 1,6-anhydrous-N-Acetylmuramate kinase

Reaction: ATP (MNXM3) + 1,6-anhydrous-N-Acetylmuramate (MNXM90585) + H2O (WATER) = ADP (MNXM40333) + N-acetylmuramate 6-phosphate (MNXM729216)
Mass and charge balanced.
Compounds:
- ATP (MNXM3; chebi:30616), C10H12N5O13P3, charge -4, SMILES NC1=NC=NC2=C1N=CN2[C@@H]1O[C@H](COP(=O)([O-])OP(=O)([O-])OP(=O)([O-])[O-])[C@@H](O)[C@H]1O
- 1,6-anhydrous-N-Acetylmuramate (MNXM90585; biggM:anhm), C11H16NO7, charge -1, SMILES CC(=O)NC1=COC(CO)C(O)C1OC(C)C(=O)[O-]
- H2O (WATER; mnx:WATER), H2O, charge 0, SMILES [H]O[H]
- ADP (MNXM40333; chebi:456216), C10H12N5O10P2, charge -3, SMILES NC1=NC=NC2=C1N=CN2[C@@H]1O[C@H](COP(=O)([O-])OP(=O)([O-])[O-])[C@@H](O)[C@H]1O
- N-acetylmuramate 6-phosphate (MNXM729216; biggM:acmum6p), C11H18NO11P, charge -2, SMILES CC(=O)NC1C(O)OC(COP(=O)([O-])O)C(O)C1OC(C)C(=O)[O-]

The same reaction in each source database:
- BiGG ANHMK (1,6-anhydrous-N-Acetylmuramate kinase): N-acetylmuramate 6-phosphate + ADP C10H12N5O10P2 + H+ = 1,6-anhydrous-N-Acetylmuramate + ATP C10H12N5O13P3 + H2O H2O
